A compound

[Properties]
Formula: C20H21NO5
Exact mass: 355.1420
Mol weight: 355.38

[Classification]
Phytochemical compounds > Alkaloids > Alkaloids derived from tryptophan and anthranilic acid > Acridone alkaloids

Name of this compound: Buntanine
KEGG compound C10653

[Cross-references]
CAS: 119116-85-7
PubChem: 12836
KNApSAcK: C00002144
NIKKAJI: J589.976A
